Anabolic and catabolic pathways regulating skeletal muscle mass
Anabolic and catabolic pathways regulating skeletal muscle mass. John J. McCarthy, et al. Curr Opin Clin Nutr Metab Care. ;13(3):230-235. PMC2877703, Figure 1

Anabolic and catabolic pathways regulating skeletal muscle mass. The major anabolic pathway regulating protein synthesis in skeletal muscle is mTOR/TORC1 signaling. Upstream triggers (IGF-1, mechanical, amino acids) activate mTOR signaling through a number of different intermediary proteins such as Rheb (Ras homolog enriched in brain), PLD1 (phospholipase D 1) and its metabolite PA (phosphatidic acid), Vps34 (vacuolar protein sorting 34) and Rag GTPases (Rag). The activity of mTOR can be inhibited by Redd2 through a TSC2-dependent mechanism or enhanced by eIF3f acting as a scaffolding protein for mTOR and its downstream target S6K1. The activity of the mTOR pathway can also be modulated through crosstalk with the TGF-β pathway through myostatin inhibition of Akt activation or FoxO up-regulation of MaFbx resulting in eIF3f degradation. Catabolic pathways discussed include FoxO and NF-κB. The FoxO pathway is inhibited by Akt phosphorylation and regulates the expression of the muscle-specific ubiquitin ligases MAFbx and MURF1, though the evidence for MURF1 is currently unclear. NF-κB pathway can be activated by different cytokines (TNF-α and IL-6) and has been shown to regulate MURF1. The activities of both FoxO and NF-kB signaling pathways can be modulated through interactions with the heat shock proteins Hsp 70 and Hsp27.

Possible Homo sapiens genes, matched automatically to the figure's text: IGF1, RHEB, PLD1, MTOR, ELF3
